Pentose phosphate pathway in an organism that the file does not name
Subsystem of Published model iCB925, a genome-scale metabolic model of an organism that the file does not name. It holds 11 reactions and 28 genes.
The model file names no subsystems; reactions are grouped by the subsystem or pathway that their identifiers have in BiGG, VMH, KEGG or MetaCyc, so a group may be only a fragment of its pathway.

- s17bp ⇌ dhap + e4p in the cytoplasm. Sedoheptulose 1,7-bisphosphate D-glyceraldehyde-3-phosphate-lyase (EC 4.1.2, 4.1.2.13), encoded by Cbei_3039 or Cbei_4551.
- e4p + f6p → g3p + s7p in the cytoplasm. Transaldolase (EC 2.2.1.2), encoded by Cbei_4454 or Cbei_2742 or Cbei_4645 or Cbei_0338 or Cbei_0317 or Cbei_2386.
- g3p + s7p ⇌ r5p + xu5p-D in the cytoplasm. Transketolase (EC 2.2.1.1), encoded by Cbei_4870 or Cbei_4644 or Cbei_4871 or Cbei_0532 or Cbei_2387 or Cbei_4453.
- r5p ⇌ ru5p-D in the cytoplasm. Ribose-5-phosphate isomerase (EC 5.3.1.6), encoded by Cbei_0761 or Cbei_2367 or Cbei_0407 or Cbei_0548.
- atp + rbl-D ⇌ adp + h + ru5p-D in the cytoplasm. RBK_D, encoded by Cbei_2384.
- ru5p-D ⇌ xu5p-D in the cytoplasm. Ribulose 5-phosphate 3-epimerase (EC 5.1.3.1), encoded by Cbei_0547 or Cbei_1153 or Cbei_0529 or Cbei_0226.
- f6p + g3p → e4p + xu5p-D in the cytoplasm. Transketolase (EC 2.2.1.1), encoded by Cbei_4870 or Cbei_4644 or Cbei_4871 or Cbei_0532 or Cbei_2387 or Cbei_4454.
- 6pgl + h2o → 6pgc + h in the cytoplasm. 6-phosphogluconolactonase (EC 3.1.1.31), encoded by Cbei_1278.
- 6pgc → 2ddg6p + h2o in the cytoplasm. 6-phosphogluconate dehydratase (EC 4.2.1.12), encoded by Cbei_1510.
- 2ddg6p → g3p + pyr in the cytoplasm. 2-dehydro-3-deoxy-phosphogluconate aldolase (EC 4.1.2.14, 4.1.2.55), encoded by Cbei_1836 or Cbei_2201.
- 6pgc + nadp → co2 + nadph + ru5p-D in the cytoplasm. Phosphogluconate dehydrogenase (EC 1.1.1.351, 1.1.1.44), encoded by Cbei_2192.

Genes: Cbei_1836, Cbei_2201, Cbei_1510, Cbei_3039, Cbei_4551, Cbei_2192, Cbei_1278, Cbei_2384, Cbei_0547, Cbei_1153, Cbei_0529, Cbei_0226, Cbei_0761, Cbei_2367, Cbei_0407, Cbei_0548, Cbei_4454, Cbei_2742, Cbei_4645, Cbei_0338, Cbei_0317, Cbei_2386, Cbei_4870, Cbei_4644, Cbei_4871, Cbei_0532, Cbei_2387, Cbei_4453